MNXR114545: reaction in the MetaNetX namespace

Reaction: dTDP-4-amino-4,6-dideoxy-alpha-D-glucose + NDP-1-epi-valienol 7-phosphate = dTDP-acarviose-7-phosphate
Not balanced or not checked.
EC numbers: 2.4.-.-

The same reaction in each source database:
- KEGG R11247: NDP-1-epi-valienol 7-phosphate + dTDP-4-amino-4,6-dideoxy-D-glucose <=> dTDP-acarviose-7-phosphate
